Pathway figure: Working models of orientation-selective retinal circuits in vertebrate retinae
Paper: Orientation-Selective Retinal Circuits in Vertebrates. Paride Antinucci, et al. Front Neural Circuits. 2018;12:11. PMC5808299, F5
Automatic matches of the figure's words to Mus musculus gene names (unchecked): Bc1, act, Gc, ac

Caption: Working models of orientation-selective retinal circuits in vertebrate retinae. (A) Proposed circuit diagrams underlying the firing selectivity of different OSGC types in rabbit (left), mouse (middle), and zebrafish (right). Photoreceptors are represented in yellow; bipolar cells (BCs) in green; amacrine cells (ACs) in blue; and ganglion cells (GCs) in red. Cell numbering is used to relate each cell type with the corresponding tuning profile shown in (B) below. Excitatory synapses are indicated by ‘+’ symbols (full circles), whereas inhibitory synapses are indicated by ‘–’ (empty circles). Electrical synapses between mouse OFF orientation-selective amacrine cells (AC1) and OFF OSGCs are indicated by the jagged line. Potential but speculative connectivity between AC1 and BC terminals in larval zebrafish is represented by the dashed blue line. (B) Response profiles of the cell types represented in A to oriented visual stimuli. ‘+’ and ‘–’ symbols indicate along which axes excitatory (+, green) and inhibitory (–, blue) inputs contribute to the tuning of each cell type. The neurotransmitter identities of the various amacrine cell types are also reported (question marks indicate predicted neurotransmitter identities). GABA, gamma-aminobutyric acid. Tonic inputs are specified in small gray writings. Unless specifically indicated in small gray writings, the response polarity of the various cell types is the same as that of the respective downstream OSGC. In rabbit and zebrafish circuits, orientation selectivity is proposed to originate from orientation-selective GABAergic amacrine cells (AC1), which subsequently generate tuned responses in downstream amacrine, bipolar and/or ganglion cells through inhibitory synapses. In the mouse OFF circuit, AC1 amacrine cells convey orientation selectivity to OFF OSGCs by electrical coupling through gap junctions. Rabbit ON horizontal OSGCs possess two horizontally oriented flanking subfields generated by tonically active amacrine cells (AC3), which are predicted to invert the ON pathway signal by disinhibiting center bipolar cells (BC1) and, therefore, render negative contrast stimuli in the flanking subfields excitatory (dashed box).
